Porphyrin and chlorophyll metabolism in an unnamed organism
Subsystem of iKS1317 (BioModels BIOMD0000001087), a genome-scale metabolic model of an unnamed organism. It holds 43 reactions and 31 genes.
The model assigns no subsystems; reactions are grouped by the KEGG pathway of their KEGG reaction, so a group may be only a fragment of its pathway.

reaction | equation | compartment | EC | gene rule | PMID
CBIAT: Cobinamide adenyltransferase | ATP + Cobinamide + H+ <=> Adenosyl cobinamide + Inorganic triphosphate | cytoplasm | 2.5.1.17 | cobO [SCO1851] or SCO5381 | -
ADOCBIK: Adenosyl cobinamide kinase | Adenosyl cobinamide + ATP => Adenosyl cobinamide phosphate + ADP + H+ | cytoplasm | 2.7.1.156 | SC5F7.28 [SCO2173] | -
ACBIPGT: Adenosyl cobinamide phosphate guanyltransferase | Adenosyl cobinamide phosphate + GTP + H+ => Adenosine-GDP-cobinamide + Diphosphate | cytoplasm | 2.7.7.62 | SC5F7.28 [SCO2173] | -
ADOCBLS: Adenosylcobalamin 5'-phosphate synthase | Adenosine-GDP-cobinamide + N1-(alpha-D-ribosyl)-5,6-dimethylbenzimidazole => Adenosylcobalamin + GMP + H+ | cytoplasm | 2.7.8.26 | SC5F7.24 [SCO2177] | -
CBLAT: cob(I)alamin adenosyltransferase | ATP + Cob(I)alamin + H+ <=> Adenosylcobalamin + Inorganic triphosphate | cytoplasm | 2.5.1.17 | cobO [SCO1851] or SCO5381 | -
COCHL: cobaltochelatase | ATP + Co2+ + H2O + Hydrogenobyrinate a,c diamide => ADP + Cob(II)yrinate a,c diamide + 2 H+ + Phosphate | cytoplasm | 6.6.1.2 | cobN [SCO1849] | -
CPC2MT: cobalt-precorrin-2 C20-methyltransferase | S-Adenosyl-L-methionine + cobalt-precorrin 2 => S-Adenosyl-L-homocysteine + Cobalt-factor III | cytoplasm | 2.1.1.151 | cobI [SCO1853] | -
CODSCL5BMT: S-adenosyl-L-methionine:cobalt-precorrin-5B (C1)-methyltransferase | S-Adenosyl-L-methionine + Cobalt-precorrin 5B <=> S-Adenosyl-L-homocysteine + cobalt-precorrin 6 + H+ | cytoplasm | 2.1.1.195 | - | -
COBP3DH: cobalt-precorrin 3 dehydrogenase | Cobalt-factor III <=> cobalt-precorrin 3 + H+ | cytoplasm | - | - | -
CPC3MT: cobalt-precorrin-3B C17-methyltransferase | S-Adenosyl-L-methionine + cobalt-precorrin 3 => S-Adenosyl-L-homocysteine + cobalt-precorrin 4 | cytoplasm | 2.1.1.131 | SCI39.04 [SCO1857] | -
CPC8MM: cobalt-precorrin-8X methylmutase | cobalt-precorrin 8 <=> Cobyrinic acid | cytoplasm | 5.4.99.60 | cobH [SCO3282] | -
CYRDAAT: cob(I)yrinic acid a,c-diamide adenosyltransferase | ATP + Cob(I)yrinate a,c diamide + H+ => Adenosyl cobyrinate diamide + Inorganic triphosphate | cytoplasm | 2.5.1.17 | cobO [SCO1851] or SCO5381 | -
ADCYRS: adenosylcobyric acid synthase (glutamine-hydrolysing) | Adenosyl cobyrinate diamide + 4 ATP + 4 L-Glutamine + 4 H2O => adenosyl-cobyric acid + 4 ADP + 4 L-Glutamate + 4 H+ + 4 Phosphate | cytoplasm | 6.3.5.10 | cobQ [SCO1848] | -
ADCPS2: adenosylcobinamide-phosphate synthase | adenosyl-cobyric acid + D-1-Aminopropan-2-ol O-phosphate + ATP => Adenosyl cobinamide phosphate + ADP + H+ + Phosphate | cytoplasm | 6.3.1.10 | cobD [SCO1847] | -
GLUTRS: Glutamyl-tRNA synthetase | ATP + L-Glutamate + tRNA (Glu) => AMP + L-Glutamyl-tRNA(Glu) + Diphosphate | cytoplasm | 6.1.1.17 | gltX [SCO5547] | -
GLUTRR: glutamyl-tRNA reductase | L-Glutamyl-tRNA(Glu) + H+ + Nicotinamide adenine dinucleotide phosphate - reduced => L-Glutamate 1-semialdehyde + Nicotinamide adenine dinucleotide phosphate + tRNA (Glu) | cytoplasm | 1.2.1.70 | hemA [SCO3319] | -
G1SAT: glutamate-1-semialdehyde aminotransferase | L-Glutamate 1-semialdehyde <=> 5-Amino-4-oxopentanoate | cytoplasm | 5.4.3.8 | SCF62.27 [SCO0401] or SCO4469 | -
PPBNGS: porphobilinogen synthase | 2 5-Amino-4-oxopentanoate => 2 H2O + H+ + Porphobilinogen | cytoplasm | 4.2.1.24 | SCO3311 | -
HMBS: hydroxymethylbilane synthase | H2O + 4 Porphobilinogen => Hydroxymethylbilane + 4 Ammonium | cytoplasm | 2.5.1.61 | hemC [SCO7343] or hemC [SCO3318] | -
UPP3S: uroporphyrinogen-III synthase | Hydroxymethylbilane => H2O + Uroporphyrinogen III | cytoplasm | 4.2.1.75 | SCE59.17c [SCO2958] or SCE68.15c [SCO3317] | -
UPP3MT: uroporphyrinogen methyltransferase | 2 S-Adenosyl-L-methionine + Uroporphyrinogen III => 2 S-Adenosyl-L-homocysteine + dihydrosirohydrochlorin + H+ | cytoplasm | 2.1.1.107 | SCL11.09c [SCO1553] or SCE68.15c [SCO3317] | -
PC20M: precorrin-2 C20-methyltransferase | S-Adenosyl-L-methionine + dihydrosirohydrochlorin => S-Adenosyl-L-homocysteine + H+ + Precorrin 3A | cytoplasm | 2.1.1.130 | cobI [SCO1853] | -
PC3BS: precorrin-3B synthase | 2 H+ + Nicotinamide adenine dinucleotide - reduced + O2 + Precorrin 3A => H2O + Nicotinamide adenine dinucleotide + Precorrin 3B | cytoplasm | - | - | -
PC17M: precorrin-3B C17-methyltransferase | S-Adenosyl-L-methionine + Precorrin 3B => S-Adenosyl-L-homocysteine + 3 H+ + Precorrin 4 | cytoplasm | 2.1.1.131 | SCI39.04 [SCO1857] | -
PC11M: precorrin-4 C11-methyltransferase | S-Adenosyl-L-methionine + Precorrin 4 => S-Adenosyl-L-homocysteine + H+ + Precorrin 5 | cytoplasm | 2.1.1.133 | SCI39.02 [SCO1855] | -
PC6AS: precorrin-6A synthase | S-Adenosyl-L-methionine + H2O + Precorrin 5 => Acetate + S-Adenosyl-L-homocysteine + H+ + Precorrin 6A | cytoplasm | 2.1.1.152 | SC6F7.24c [SCO6971] | -
PC6AR: precorrin-6A reductase | H+ + Nicotinamide adenine dinucleotide phosphate - reduced + Precorrin 6A => Nicotinamide adenine dinucleotide phosphate + Precorrin 6B | cytoplasm | 1.3.1.54 | SCO3283 | -
PC6YM: precorrin-6Y C5,15-methyltransferase (decarboxylating) | 2 S-Adenosyl-L-methionine + Precorrin 6B => 2 S-Adenosyl-L-homocysteine + CO2 + 2 H+ + Precorrin 8 | cytoplasm | 2.1.1.132 | SCL11.11c [SCO1555] or SCI39.03 [SCO1856] | -
PC8XM: precorrin-8X methylmutase | H+ + Precorrin 8 => Hydrogenobyrinate | cytoplasm | 5.4.99.61 | cobH [SCO3282] | -
SHCHD2: sirohydrochlorin dehydrogenase (NAD) | dihydrosirohydrochlorin + Nicotinamide adenine dinucleotide => H+ + Nicotinamide adenine dinucleotide - reduced + sirohydrochlorin | cytoplasm | 1.3.1.76 | SCL11.09c [SCO1553] | -
SHCHF: sirohydrochlorin ferrochelatase | Fe2+ + sirohydrochlorin => 3 H+ + Siroheme | cytoplasm | 4.99.1.4 | SCL11.09c [SCO1553] | -
UPPDC1: uroporphyrinogen decarboxylase (uroporphyrinogen III) | 4 H+ + Uroporphyrinogen III => 4 CO2 + Coproporphyrinogen III | cytoplasm | 4.1.1.37 | hemE [SCO6031] | -
CPPPGO2: Oxygen Independent coproporphyrinogen-III oxidase | 2 S-Adenosyl-L-methionine + Coproporphyrinogen III => 2 CO2 + 2 5'-Deoxyadenosine + 2 L-Methionine + Protoporphyrinogen IX | cytoplasm | 1.3.99.22 | SCC77.26c [SCO2559] | -
UPP1S: uroporphyrinogen-III synthase | Hydroxymethylbilane => H2O + Uroporphyrinogen I | cytoplasm | 4.2.1.75 | SCE59.17c [SCO2958] or SCE68.15c [SCO3317] | -
UPPDC2: Uroporphyrinogen decarboxylase | 4 H+ + Uroporphyrinogen I => 4 CO2 + Coproporphyrinogen I | cytoplasm | 4.1.1.37 | hemE [SCO6031] | -
FCLT: Ferrochelatase | Fe2+ + Protoporphyrin => 2 H+ + Protoheme | cytoplasm | 4.99.1.1 | hemH [SCO5859] | -
HEMEOS: Heme O synthase | Farnesyl diphosphate + H2O + Protoheme => Heme O + Diphosphate | cytoplasm | 2.5.1.141 | SCC22.16c [SCO1934] | -
NNDMBRT: Nicotinate-nucleotide dimethylbenzimidazole phosphoribosyltransferase | 5,6-Dimethylbenzimidazole + Nicotinate D-ribonucleotide => N1-(5-Phospho-alpha-D-ribosyl)-5,6-dimethylbenzimidazole + H+ + Nicotinate | cytoplasm | 2.4.2.21 | SCL11.10c [SCO1554] or cobT [SCO2175] | -
RZ5PP: alpha-ribazole 5-phosphate phosphatase | N1-(5-Phospho-alpha-D-ribosyl)-5,6-dimethylbenzimidazole + H2O => Phosphate + N1-(alpha-D-ribosyl)-5,6-dimethylbenzimidazole | cytoplasm | 3.1.3.73 | SCO2299 | -
LTHRK: threonine-phosphate synthase | ATP + L-Threonine => ADP + H+ + L-Threonine O-3-phosphate | cytoplasm | 2.7.1.177 | - | -
THRPDC: threonine-phosphate decarboxylase | H+ + L-Threonine O-3-phosphate => D-1-Aminopropan-2-ol O-phosphate + CO2 | cytoplasm | 4.1.1.81 | - | -
ALAS: 5-aminolevulinate synthase | Glycine + H+ + Succinyl-CoA => 5-Amino-4-oxopentanoate + CO2 + Coenzyme A | cytoplasm | 2.3.1.37 | - | -
CODSCL5DA: cobalt-precorrin 5A acylhydrolase | Cobalt-precorrin 5A + H2O <=> Acetaldehyde + Cobalt-precorrin 5B | cytoplasm | 3.7.1.12 | SCI39.04 [SCO1857] | -

Genes: SC5F7.28, cobD, cobQ, SC5F7.24, cobO, SCO5381, cobN, cobI, SCI39.04, cobH, SCC77.26c, hemH, SCF62.27, SCO4469, hemA, gltX, SCC22.16c, hemC, SCL11.10c, cobT, SCI39.02, SCO3283, SC6F7.24c, SCL11.11c, SCI39.03, SCO3311, SCO2299, SCL11.09c, SCE68.15c, SCE59.17c, hemE